SynGO synapse annotation of Kif5b
Organism: Mus musculus
Type: Gene Ontology causal activity model
Rationale: fig 1: shRNA-mediated depletion of KIF5B (but not KIF5A) reduced the number of mature mushroom shaped spines (while increasing the number of filopodia. Spontaneous (mini) EPSC frequency was reduced while amplitude was unaffected. Fig 2: reduction of spine numbers upon KIF5B depletion can be rescued by KIF5B and by KIF5C, but not KIF5A Fig 7: spine density was reduced in KIF5B conditional null mutant hippocampus with reduced mini frequency and amplitude.. Experimental description: Key resource table: C57/6J WT mice, Kif5bfl/fl mice
Gene products: Kif5b

Annotated activities:
1. activity of Kif5b [PMID 31961321]
   part of: regulation of modification of synapse structure, modulating synaptic transmission [PMID 31961321]